Complex: NK-3-Groucho-HIPK2-SIN3A-RbpA48-HDAC1 complex
Species: Homo sapiens
Database: CORUM
Description: The authors postulate that the Nk-3 homeodomain protein recruits a corepressor complex containing Groucho protein, HIPK2 and a histone deacetylase complex to repress transcription. Since the authors did not specify NKX3 and TLE, we used NKX3-1 and TLE1.
Functions: nucleus; DNA topological change; protein deacetylation; negative regulation of DNA-templated transcription; chromosome organization
Purification: anti tag coimmunoprecipitation; pull down
Reference: PMID 10559189

Subunits (6):
- TLE1 (TLE family member 1, transcriptional corepressor): Transducin-like enhancer protein 1
- SIN3A (SIN3 transcription regulator family member A): Paired amphipathic helix protein Sin3a
- HDAC1 (histone deacetylase 1): Histone deacetylase 1
- RBBP4 (RB binding protein 4, chromatin remodeling factor): Histone-binding protein RBBP4
- NKX3-1 (NK3 homeobox 1): Homeobox protein Nkx-3.1
- HIPK2 (homeodomain interacting protein kinase 2): Homeodomain-interacting protein kinase 2
